MNXR192335: reaction in the MetaNetX namespace

Reaction: 2 an oxidized adrenodoxin + 21-hydroxyprogesterone + H2O = 2 H(+) + progesterone + O2 + 2 a reduced  adrenodoxin
Mass and charge balanced.
Compounds:
- an oxidized adrenodoxin (MNXM1195; metacycM:Oxidized-adrenal-ferredoxins), Fe2S2*8, charge 2, SMILES [*][*][Fe+3]1([*][*])[S-2][Fe+3]([*][*])([*][*])[S-2]1
- 21-hydroxyprogesterone (MNXM730534; chebi:16973), C21H30O3, charge 0, SMILES C[C@]12CC[C@H]3[C@@H](CCC4=CC(=O)CC[C@@]43C)[C@@H]1CC[C@@H]2C(=O)CO
- H2O (WATER; mnx:WATER), H2O, charge 0, SMILES [H]O[H]
- H(+) (MNXM1; mnx:PROTON), H, charge 1, SMILES [H+]
- progesterone (MNXM730474; chebi:17026), C21H30O2, charge 0, SMILES CC(=O)[C@H]1CC[C@H]2[C@@H]3CCC4=CC(=O)CC[C@]4(C)[C@H]3CC[C@]12C
- O2 (MNXM735438; chebi:15379), O2, charge 0, SMILES O=O
- a reduced  adrenodoxin (MNXM804; metacycM:Reduced-adrenal-ferredoxins), Fe2S2*8, charge 1, SMILES [*][*][Fe+2]1([*][*])[S-2][Fe+3]([*][*])([*][*])[S-2]1

The same reaction in each source database:
- ModelSEED rxn47000: O2 + 2 H+ + Progesterone + 2 Reduced-adrenal-ferredoxins = H2O + DOC + 2 Oxidized-adrenal-ferredoxins
